Pathway figure: Upregulation of Nicotinic Acetylcholine Receptor alph4+beta2 through a Ligand-Independent PI3Kbeta Mechanism That Is Enhanced by TNFalpha and the Jak2/p38Mapk Pathways
Paper: Upregulation of Nicotinic Acetylcholine Receptor alph4+beta2 through a Ligand-Independent PI3Kbeta Mechanism That Is Enhanced by TNFalpha and the Jak2/p38Mapk Pathways. Scott W. Rogers, et al. PLoS One. 2015;10(11):e0143319. PMC4664291, F8

Caption: Assembly of mature α4β2 nAChRs from a precursor pool of individual subunits can be upregulated by nicotine, possibly acting as a chaperone to increase α4+β2 subunit association and subcellular transport. The mechanisms through which choline and TNFα influence this process is to ultimately increase β2 subunit production (favoring pentameric α4+β2 assembly) through a p38MAPK mechanism that is inhibited by SB202190. The activity of p38MAPK is balanced by constitutive inhibition by PI3kβ (inhibited by PI828) and promoted by an increase in Jak2 kinase activity (inhibited by AG490). Jak2 activation is stimulated by choline acting through a choline kinase (CK) pathway that is distinguished by hemicholinium3-sensitivity (HC3) pathway or signaling by the pro-inflammatory cytokine tumor necrosis factor alpha (TNFα) acting through its receptor, TNFR1. The choline mediated upregulation mechanism through the HC3-insensitve pathway (CK-, in light grey) is not yet characterized but also produces upregulation through increased β2 production.
